Organism: Homo sapiens
Type: enzyme
EC: 1.8.4.12, 1.8.4.14
Location: Mitochondrion
General function: Involved in peptide-methionine-(S)-S-oxide reductase activity
Specific function: Catalyzes the reduction of free and protein-bound methionine sulfoxide to methionine (By similarity). Upon oxidative stress, may play a role in the preservation of mitochondrial integrity by decreasing the intracellular reactive oxygen species build-up through its scavenging role, hence contributing to cell survival and protein maintenance.
Domains: SelR (PF01641)

Reactions
Methionine + oxidized thioredoxin = L-methionine R-oxide + reduced thioredoxin (experimental data)

Pathways
Cystathionine Beta-Synthase Deficiency (SMP00177); Glycine N-methyltransferase Deficiency (SMP00222); Homocystinuria-megaloblastic anemia due to defect in cobalamin metabolism, cblG complementation type (SMP00570); Hypermethioninemia (SMP00341); Methionine Adenosyltransferase Deficiency (SMP00221); Methionine Metabolism (SMP00033); Methylenetetrahydrofolate Reductase Deficiency (MTHFRD) (SMP00340); S-Adenosylhomocysteine (SAH) Hydrolase Deficiency (SMP00214)

Associated metabolites
Methionine sulfoxide; L-Methionine (PMID 16480945, 16530221)

Gene Ontology
Biological process: protein repair
Cellular component: mitochondrion
Function: peptide-methionine-(s)-s-oxide reductase activity; oxidoreductase activity, acting on a sulfur group of donors, disulfide as acceptor; oxidoreductase activity, acting on a sulfur group of donors; oxidoreductase activity; catalytic activity
Molecular function: metal ion binding; zinc ion binding; sequence-specific DNA binding transcription factor activity; peptide-methionine (R)-S-oxide reductase activity
Process: metabolic process; oxidation reduction

References
PMID 15489334, PMID 15164054, PMID 10810093, PMID 10375640, PMID 15914630

Protein: Methionine-R-sulfoxide reductase B2, mitochondrial (gene MSRB2, UniProt Q9Y3D2, HMDBP09182, locus 10p12); also called MsrB2